# polyribonucleotide:phosphate cytidylyltransferase
KEGG reaction R00440

Equation
RNA + Orthophosphate <=> RNA + CDP

Compounds
* Orthophosphate (C00009, H3PO4)
* RNA (C00046, C10H18O13P2R2(C5H8O6PR)n)
* CDP (C00112, C9H15N3O11P2)

Substrate-product pairs
* RNA / CDP (RC02795)

Enzymes
* polyribonucleotide nucleotidyltransferase (EC 2.7.7.8)
